Compound: 17-Ethynyl-10-hydroxy-19-nortestosterone
KEGG compound C14670
Also called: 17alpha-Ethinyl-10beta,17beta-dihydroxy-4-estren-3-one; 10beta-Hydroxynorethindrone

[Properties]
* Formula: C20H26O3
* Exact mass: 314.1882
* Mol weight: 314.42

[Cross-references]
* CAS: 1236-00-6
* PubChem: 17395669
* NIKKAJI: J2.788.582I
